(3R,4S)-tetrahydrodaidzein (cpd24186) in ModelSEED biochemistry

formula C15H14O4, charge 0, mass 258.0; SMILES Oc1ccc([C@@H]2COc3cc(O)ccc3[C@H]2O)cc1; InChIKey YOSDNAMJVOLJKI-DZGCQCFKSA-N

MetaCyc CPD-14114

Formed in:
- NADPH + H+ + (S)-4',7-dihydroxyisoflavanone <=> NADP + (3R,4S)-tetrahydrodaidzein (rxn23386, EC 1.3.1.-)
Consumed in:
- (3R,4S)-tetrahydrodaidzein + Donor-H2 <=> H2O + Equol + Acceptor (rxn23387)